Automatic matches of the figure's words to Caenorhabditis elegans gene names (unchecked): daf-2, ins-4, ins-6, daf-28, daf-16, daf-9, dbl-1, daf-36, daf-12, sma-9

Caption: A model of the regulatory network governing L1 development in response to nutrient availability. The gross anatomy of an L1 larva is depicted, with the nervous system, epidermis and intestine presented in different colors. Chemosensory and other neurons sense external nutrient status and regulate secretion of ILPs ins-4, ins-6 and daf-28. Intestinal cells autonomously sense internal nutrient status and regulate expression and secretion of ins-4, ins-6 and daf-28. These three ILPs, and possibly others, signal to daf-2/InsR in the nervous system, intestine and epidermis. daf-2 signals through the PI3K pathway to antagonize daf-16/FoxO in each of those tissues. daf-16 inhibits daf-12/NHR and dbl-1/TGF-β signaling by repressing, directly or indirectly, transcription of different components of each pathway in different tissues. Signaling activity may also be regulated post-transcriptionally. daf-12/NHR and dbl-1/TGF-β signaling promote L1 development in fed larvae, and their inhibition by daf-16 promotes L1 arrest. daf-16 also promotes starvation resistance, but it does so through other, unidentified effector genes. daf-16 also activates and represses transcription of different ILPs, producing positive and negative feedback. This feedback, or FOXO-to-FOXO signaling, couples the state of the insulin-like signaling pathway within and between tissues and potentially contributes to phenotypic variation among individuals.
Paper: L1 arrest, daf-16/FoxO and nonautonomous control of post-embryonic development. Rebecca E. W. Kaplan, et al. Worm. 2016 Apr-Jun;5(2):e1175196. PMC4911975, Figure 1
Pathway figure: The regulatory network governing L1 development in response to nutrient availability
